ExuR regulon
Klebsiella pneumoniae subsp. pneumoniae MGH 78578, RegPrecise 3

Biological process: Galacturonate utilization
Effector: Galacturonate
Regulator family: GntR/Others
Regulator locus tag: KPN_03522
Regulog: ExuR - Enterobacteriales
Regulator type: Transcription factor
Regulation mode: repressor
Size: 8 genes in 7 operons
Method: comparative genomics reconstruction; positions are relative to the first gene's start codon

Regulated operons:
Operon exuT
  Site: AAAGTTGTATGACAAGTTA at -240 (score 6.2)
  exuT (KPN_03521): Hexuronate transporter
Operon exuR
  Site: AAAGTGGTATAACAAATCG at -48 (score 5.8)
  exuR (KPN_03522): D-galacturonate transcriptional repressor, GntR family
Operon lfaR
  Site: TCATTGGTATAACTAGTAT at -195 (score 4.5)
  lfaR (KPN_00854): putative transcriptional regulator, LacI family
Operon uxaC-uxaA
  Site: AAATTGGTGTGATAACTTT at -90 (score 6.2)
  uxaC (KPN_03520): Uronate isomerase (EC 5.3.1.12)
  uxaA (KPN_03519): Altronate hydrolase (EC 4.2.1.7)
Operon uxaB
  Site: CAGGTTGTATGACTACTAT at -34 (score 4.3)
  uxaB (KPN_01640): Altronate oxidoreductase (EC 1.1.1.58)
Operon uxuB
  Site: AAAGTtGTtatACcAaTaa at -193 (score 3.7)
  uxuB (KPN_02605): D-mannonate oxidoreductase (EC 1.1.1.57)
Operon uxuA
  Site: TTATTGGTATAACAACTTT at -34 (score 5.5)
  uxuA (KPN_02604): Mannonate dehydratase (EC 4.2.1.8)
